Pathway figure: Graphical illustration of the metabolic pathway in cyanobacteria for the biosynthesis of value-added products
Paper: State-of-the-Art Genetic Modalities to Engineer Cyanobacteria for Sustainable Biosynthesis of Biofuel and Fine-Chemicals to Meet Bio–Economy Challenges. Aqib Zafar Khan, et al. Life (Basel). 2019 Sep;9(3):54. PMC6789541, Figure 4

Caption: Graphical illustration of the metabolic pathway in cyanobacteria for the biosynthesis of value-added products. During the reduction of compounds into their target molecules, energy is required, which is supplied by photosystem in cyanobacteria where sunlight energy transferred H2O into energy-rich ATP and NADPH molecules. Abbreviations: G6P: glucose 6-phosphate; F6P: fructose 6-phosphate; G3P: glyceraldehyde 3-phosphate; RP: ribulose phosphate; RuBP—ribulose-1,5-bisphosphate; PGA: phosphoglycerate; M1p: mannitol-1-phosphatase; G and OC: glucose and other carbohydrates; PA: pyruvic acid; MEP: methylerythritol 4-phosphate; IPP: isopentenyl pyrophosphate; DMAPP: dimethylallyl pyrophosphate; DXS: 1-deoxy-d-xylulose-5-phosphate synthase; IspS: isoprene synthase; AA: acetaldehyde; Adhp: alcohol dehydrogenase; AcCoA: acetyl-clostridium coenzyme A (CoA); CAC: citric acid cycle; Cit: citrate; KAG: α-ketoglutarate; Suc: succinate; Fum: fumarate; OAA: oxaloacetate; Tyr: tyrosine; EFE: ethylene-forming enzyme; TAL: tyrosine ammonia-lyase; C3H: coumarate-3-hydroxylase.
